Possible Homo sapiens genes, matched automatically to the figure's text: FLOT1, FLOT2, LAT, GAB1, GAB2, DOK1, DOK2, FRS2, IRS2, CBL, GRB2, CRKL, ERBIN, FHL1, GIT1, FHL2, IQGAP1, KSR1, NUCLEOLIN, PEA15, RGS14, SHOC2, SPRED2, SPRED1, SPRED3, SPRY1, SPRY2
Possible Mus musculus genes, matched automatically to the figure's text: Flot1, Flot2, Lat, Gab1, Gab2, ras, Dok1, Dok2, Frs2, Irs2, Cbl, Grb2, Crkl, Erbin, Fhl1, Git1, Fhl2, Iqgap1, Ksr1, Nucleolin, Rgs14, Shoc2, Spred2, Spred1, Spred3, Spry1, Spry2

Caption: Accessory proteins can be divided into at least four subgroups: anchoring, docking, adaptor, and scaffold proteins. All groups include several different binders of the RTK-RAS-MAPK signaling pathway, such as RAF, MEK, and/or ERK, and often share common domains. Anchoring proteins include membrane-associated domains, such as pleckstrin homology (PH) and transmembrane (TM) domains or a posttranslational modification, (e.g., myristoylation in FLOT2) to determine a special subcellular localization and increase the dwell time of the proteins at the membrane. Docking proteins connect receptors with downstream effectors and feature receptor binding domains, such as PTBs (phosphotyrosine binding domains). FRS2, for example, interacts with the FGFR (fibroblast growth factor receptor) and links activated RTKs (receptor tyrosine kinases) with adaptor proteins such as GRB2 and SHC, and with other effectors, such as SOS1. Adaptor proteins can simply connect two proteins and often exhibit SH (SRC homology) 2 and SH3 domains. GRB2 is a well-known adaptor protein of RTKs and SOS1 but can also, as mentioned before, bind to other accessory proteins and RTKs and fine-tune the signaling machinery and the cross-talk of different pathways. Scaffold proteins can simultaneously bind several signaling components. They can contribute to clustering events by oligomerization via special domains or intrinsically disordered regions (such as galectin 1 and 3), recruit proteins to the site of action (such as SPRED1), or determine RAS signaling at a specific subcellular localization (such as MP1, which binds MEK1 and ERK1 on late endosomes). Scaffold proteins are also able to bind other accessory proteins and allow tight control of the RAS-MAPK pathway.
Paper: Spotlight on Accessory Proteins: RTK-RAS-MAPK Modulators as New Therapeutic Targets. Silke Pudewell, et al. Biomolecules. 2021 Jun;11(6):895. PMC8234298, F1
Pathway figure: Spotlight on Accessory Proteins: RTK-RAS-MAPK Modulators as New Therapeutic Targets
